MFS transporter, FLVCR family, disrupted in renal carcinoma protein 2
KEGG ortholog K15381
Symbol: DIRC2, SLC49A3

Functional classification
  KEGG Orthology (KO) > Brite Hierarchies > Protein families: signaling and cellular processes > Transporters
  Transporters > Solute carrier family (SLC) > SLC49: FLVCR-related transporter
  Transporters > Major facilitator superfamily (MFS) > Protein transporters > Feline leukemia virus subgroup C receptor (FLVCR)

Genes in model organisms
  Homo sapiens (human): SLC49A4
  Mus musculus (house mouse): Slc49a4
  Rattus norvegicus (rat): Slc49a4
  Danio rerio (zebrafish): slc49a4

Cross-references
  TC: 2.A.1.28

References
  Savalas LR et al. Disrupted in renal carcinoma 2 (DIRC2), a novel transporter of the lysosomal membrane, is proteolytically processed by cathepsin L. Biochem J 439:113-28 (2011) doi:10.1042/BJ20110166
